Drug: Orelabrutinib (USAN/INN)
KEGG drug D12160

[Properties]
Formula: C26H25N3O3
Exact mass: 427.1896
Mol weight: 427.49

[Efficacy]
Antineoplastic, Bruton's tyrosine kinase inhibitor

[Targets]
BTK

[Pathways of the targets]
NF-kappa B signaling pathway (hsa04064)
Platelet activation (hsa04611)
B cell receptor signaling pathway (hsa04662)
Fc epsilon RI signaling pathway (hsa04664)

[Class]
Antineoplastic
DG01918  Tyrosine kinase inhibitor
DG02022  BTK inhibitor

[Classification]
Anatomical Therapeutic Chemical (ATC) classification > L ANTINEOPLASTIC AND IMMUNOMODULATING AGENTS > L01 ANTINEOPLASTIC AGENTS > L01E PROTEIN KINASE INHIBITORS > L01EL Bruton's tyrosine kinase (BTK) inhibitors > L01EL04 Orelabrutinib
Drug groups > Antineoplastic > DG01918  Tyrosine kinase inhibitor > DG02022  BTK inhibitor
Target-based classification of drugs > Protein kinases > Non-receptor tyrosine kinases > TEC family > BTK

[Comment]
ATC code: L01EL04

[Cross-references]
CAS: 1655504-04-3
PubChem: 497620573
